# Deleted entry
EC 3.4.99.37
Class: Hydrolases > Acting on peptide bonds (peptidases) > Endopeptidases of unknown catalytic mechanism (sub-subclass is currently empty)

## Comment
  Deleted entry: RecA peptidase

## History
  EC 3.4.99.37 created 1989, deleted 1992
